Relations of Homo sapiens PTH1R in PhosphoSitePlus, through Pathway Commons

PTH1R has its phosphorylation controlled by IGF1R [PMID 21437283, 29507819].